Organism: Brucella melitensis biotype 1 (strain ATCC 23456 / CCUG 17765 / NCTC 10094 / 16M)

Member: Glycerol-3-phosphate dehydrogenase [NAD(P)+], gene gpsA (BMEI0174), UniProt P64186, EC 1.1.1.94
  dihydroxyacetone phosphate + NADH + H(+) => sn-glycerol 3-phosphate + NAD(+) [RHEA:11092]
  dihydroxyacetone phosphate + NADPH + H(+) => sn-glycerol 3-phosphate + NADP(+) [RHEA:11096]
  Location: Cytoplasm
  Evidence for the pathway: by sequence model

Pathway: glycerophospholipid metabolism (membrane lipid metabolism) in Brucella melitensis biotype 1 (strain ATCC 23456 / CCUG 17765 / NCTC 10094 / 16M).
